Pathway figure: Signaling Pathways Related to Oxidative Stress in Diabetic Cardiomyopathy
Paper: Signaling Pathways Related to Oxidative Stress in Diabetic Cardiomyopathy. Meng-ling Peng, et al. Front Endocrinol (Lausanne). 2022;13:907757. PMC9240190, F6
Possible Homo sapiens genes, matched automatically to the figure's text: MCUB, MCU, RYR2
Possible Mus musculus genes, matched automatically to the figure's text: Os, Mcub, Mcu, Ryr2

Caption: Ca2+-dependent signaling pathway. Generally, in DCM, OS leads to the modification and activation of RyR2 and Ca2+ leakage from the SR and reduced activation of SERCA2a and MCU. Therefore, [Ca2+]SR and [Ca2+] mito are decreased, which results in diastolic and mitochondrial dysfunction including ROS overproduction and a reduction in ATP production. OS, oxidative stress; RyR2, ryanodine receptor 2; AGEs, advanced glycation end-products; ROS, reactive oxygen species; LTCC, L‐type Ca2+ channel; NCX1, Na/Ca+2+-exchanger-1; MCU, mitochondrial Ca2+ uniporter complex; EMRE, essential mitochondrial calcium uniporter regulator; IP3R, inositol 1,4,5-triphate receptor.
